MNXR132851: cytokinin dehydrogenase

Reaction: Reduced acceptor + adenine + an aldehyde = kinetin + ubiquinone-0 + H2O
Not balanced or not checked.
EC numbers: 1.5.99.12 (cytokinin dehydrogenase)

The same reaction in each source database:
- SABIO-RK 6653: H2O + Kinetin + 2,3-Dimethoxy-5-methyl-1,4-benzoquinone = Adenine + Aldehyde + Reduced acceptor
